MNXR111132: 9,9'-dicis-zeta-carotene:quinone oxidoreductase

Reaction: 7,7',9,9'-tetra-cis-lycopene (MNXM1094326) + 2 a quinol (MNXM4100) = 2 Quinone (MNXM1776) + 9,9'-di-cis-zeta-carotene (MNXM2796)
Not balanced or not checked.
Compounds:
- 7,7',9,9'-tetra-cis-lycopene (MNXM1094326; chebi:62466), C40H56, charge 0, SMILES CC(C)=CCC/C(C)=C/C=C\C(C)=C/C=C/C(C)=C/C=C/C=C(C)/C=C/C=C(C)\C=C/C=C(\C)CCC=C(C)C
- a quinol (MNXM4100; metacycM:Reduced-Quinones), C6H2O2*4, charge 0, SMILES [*]C1=C([*])C(O)=C([*])C([*])=C1O
- Quinone (MNXM1776; keggC:C15602)
- 9,9'-di-cis-zeta-carotene (MNXM2796; chebi:48716), C40H60, charge 0, SMILES CC(C)=CCC/C(C)=C/CC/C(C)=C\C=C\C(C)=C\C=C\C=C(C)\C=C\C=C(\C)CC/C=C(\C)CCC=C(C)C
EC numbers: 1.3.5.6 (9,9'-di-cis-zeta-carotene desaturase)

The same reaction in each source database:
- KEGG R07511 (9,9'-dicis-zeta-carotene:quinone oxidoreductase): 9,9'-dicis-zeta-Carotene + 2 Quinone <=> 7,9,7',9'-tetracis-Lycopene + 2 Hydroquinone
